MNXR199278: trehalose monomycolate:D-glucose 6-mycolyltransferase

Reaction: D-glucose (MNXM1364061) + Trehalose monomycolate (MNXM1562575) = alpha,alpha-trehalose (MNXM1364185) + Glucose monomycolate (MNXM1562555)
Mass and charge balanced.
Compounds:
- D-glucose (MNXM1364061; chebi:4167), C6H12O6, charge 0, SMILES OC[C@H]1OC(O)[C@H](O)[C@@H](O)[C@@H]1O
- Trehalose monomycolate (MNXM1562575; keggC:C22876), C22H38O13*2, charge 0, SMILES [*]CCCCC(O)C(CCC[*])C(=O)OC[C@H]1O[C@H](O[C@H]2O[C@H](CO)[C@@H](O)[C@H](O)[C@H]2O)[C@H](O)[C@@H](O)[C@@H]1O
- alpha,alpha-trehalose (MNXM1364185; chebi:16551), C12H22O11, charge 0, SMILES OC[C@H]1O[C@H](O[C@H]2O[C@H](CO)[C@@H](O)[C@H](O)[C@H]2O)[C@H](O)[C@@H](O)[C@@H]1O
- Glucose monomycolate (MNXM1562555; keggC:C22855), C16H28O8*2, charge 0, SMILES [*]CCCCC(O)C(CCC[*])C(=O)OC[C@H]1OC(O)[C@H](O)[C@@H](O)[C@@H]1O
EC numbers: 2.3.1.-

The same reaction in each source database:
- KEGG R13280 (trehalose monomycolate:D-glucose 6-mycolyltransferase): Trehalose monomycolate + D-Glucose <=> alpha,alpha-Trehalose + Glucose monomycolate
